PsrA regulon
Alteromonas macleodii 'Deep ecotype', RegPrecise 3

Biological process: Fatty acid degradation
Effector: Oleate
Regulator family: TetR
Regulator locus tag: MADE_01897
Regulog: PsrA - Alteromonadales
Regulator type: Transcription factor
Regulation mode: repressor
Size: 4 genes in 3 operons
Method: comparative genomics reconstruction; positions are relative to the first gene's start codon

Regulated operons:
- fadB-fadA. Site: ATTGAAACGCTTGTTTGATT at -147 (score 5.6). Genes: fadB (MADE_03736): Enoyl-CoA hydratase (EC 4.2.1.17) / Delta(3)-cis-delta(2)-trans-enoyl-CoA isomerase (EC 5.3.3.8) / 3-hydroxyacyl-CoA dehydrogenase (EC 1.1.1.35) / 3-hydroxybutyryl-CoA epimerase (EC 5.1.2.3); fadA (MADE_03737): 3-ketoacyl-CoA thiolase (EC 2.3.1.16) @ Acetyl-CoA acetyltransferase (EC 2.3.1.9).
- MADE_01742. Site: ATTAAAACACTTGTTTGAAA at -32 (score 5.9). Genes: MADE_01742: probable acyl-CoA dehydrogenase.
- fadD2. Site: ATGTAAACGCTTGTTTAAAA at -110 (score 5.6). Genes: fadD2 (MADE_01022): Long-chain-fatty-acid--CoA ligase (EC 6.2.1.3).
